Model for InvS-mediated Salmonella invasion
InvS Coordinates Expression of PrgH and FimZ and Is Required for Invasion of Epithelial Cells by Salmonella enterica serovar Typhimurium. Lu Wang, et al. J Bacteriol. 2017 Jul 1;199(13):e00824-16. PMC5472816, F9

Model for InvS-mediated Salmonella invasion. InvS facilitates Salmonella effector secretion and translocation by positively regulating prgH, which encodes a type III secretion apparatus protein. Furthermore, InvS negatively regulates fimZ, a global regulator that is known to repress Salmonella SPI-1 gene expression by activating HilE. FimZ activates FimA, the major fimbrial unit. FimZ also negatively regulates flagellar synthesis by repressing expression of the master flagellar regulator FlhDC. The regulation of these target mRNAs or proteins by InvS, in turn, promotes Salmonella to invade the host cell. Arrows represent activation while the assertion signs represent inhibition. Dotted lines indicate indirect regulation. The symbol “?” indicates unknown factors or a signaling cascade that may be involved in the pathway.
